nitrate reduction VIII (dissimilatory)

Organisms with evidence: Escherichia coli str. K-12 substr. MG1655
Source: MetaCyc

Identifier: PWY0-1352
Synonyms: NADH to nitrate electron transfer
Pathway class: Anaerobic Respiration; Electron Transfer Chains; Nitrate Reduction
Expected taxonomic range: Bacteria
Key reactions: nitrate reductase; NADH:menaquinone oxidoreductase (H+-transporting)

Reactions in order:
1. a menaquinone + 5 H+ + NADH => 4 H+ [out] + a menaquinol + NAD+ (EC 1.6.5.-; RXN0-5388)
   enzyme: NADH:menaquinone oxidoreductase (H+-transporting) [Escherichia coli], encoded by nuoA (b2288) + nuoH (b2282) + nuoJ (b2280) + nuoK (b2279) + nuoL (b2278) + nuoM (b2277) + nuoN (b2276) + nuoI (b2281) + nuoG (b2283) + nuoF (b2284) + nuoE (b2285) + nuoC (b2286) + nuoB (b2287); located in inner membrane (sensu Gram-negative Bacteria)
2. nitrate + 2 H+ + a menaquinol => nitrite + H2O + a menaquinone + 2 H+ [out] (EC 1.7.5.1; RXN0-3501)
   enzyme: nitrate reductase [Escherichia coli], encoded by narY (b1467) + narZ (b1468) + narV (b1465); cofactors: bis(guanylyl molybdopterin) cofactor, an iron-sulfur cluster; inhibited by potassium cyanide, azide, 2-n-heptyl-4-hydroxyquinoline-N-oxide, p-chloromercuribenzoate; located in cytosol, inner membrane (sensu Gram-negative Bacteria)
   enzyme: menaquinol:nitrate oxidoreductase [Escherichia coli], encoded by narG (b1224) + narH (b1225) + narI (b1227); cofactors: a [3Fe-4S] iron-sulfur cluster, bis(guanylyl molybdopterin) cofactor, a [4Fe-4S] iron-sulfur cluster; inhibited by hydrogen cyanide, 2-n-heptyl-4-hydroxyquinoline-N-oxide, azide (competitive), stigmatellin; located in inner membrane (sensu Gram-negative Bacteria)

Genes (19): nuoA, nuoH, nuoJ, nuoK, nuoL, nuoM, nuoN, nuoI, nuoG, nuoF, nuoE, nuoC, nuoB, narY, narZ, narV, narG, narH, narI
